Category: GDNF
Organism: Homo sapiens
Source: CellChatDB, pathway

Members (4):
- ARTN, GDNF, NRTN, PSPN